RHEA:52752: isomaltose glucohydrolase

Enzyme classification: EC 3.2.1.205, isomaltose glucohydrolase
Equation: isomaltose + H2O = beta-D-glucose + D-glucose
Left side:
- isomaltose: CHEBI:28189; formula C12H22O11, charge 0; SMILES OC[C@H]1O[C@H](OC[C@H]2OC(O)[C@H](O)[C@@H](O)[C@@H]2O)[C@H](O)[C@@H](O)[C@@H]1O
- H2O [water]: CHEBI:15377; formula H2O, charge 0; SMILES O
Right side:
- beta-D-glucose [β-D-glucose]: CHEBI:15903; formula C6H12O6, charge 0; SMILES OC[C@H]1O[C@@H](O)[C@H](O)[C@@H](O)[C@@H]1O
- D-glucose [D-glucopyranose]: CHEBI:4167; formula C6H12O6, charge 0; SMILES OC[C@H]1OC(O)[C@H](O)[C@@H](O)[C@@H]1O
Reaction SMILES (left to right): OC[C@H]1O[C@H](OC[C@H]2OC(O)[C@H](O)[C@@H](O)[C@@H]2O)[C@H](O)[C@@H](O)[C@@H]1O.[H]O[H]>>OC[C@H]1O[C@@H](O)[C@H](O)[C@@H](O)[C@@H]1O.OC[C@H]1OC(O)[C@H](O)[C@@H](O)[C@@H]1O
Status: approved, chemically balanced.
Cross-references: MetaCyc RXN-18147; KEGG R11791

Enzymes curated in Swiss-Prot (1 proteins, 1 organisms):
- Kribbella flavida (strain DSM 17836 / JCM 10339 / NBRC 14399): Kfla_1896, Isomaltose glucohydrolase (D2PPM8; experimental; PMID:27302067)

Literature: PMID:27302067, PMID:15063208
